glutamate--[amino group carrier protein] ligase
Rhea reaction RHEA:52624

Enzyme classification: EC 6.3.2.60, glutamate--[amino group carrier protein] ligase
Equation: [amino-group carrier protein]-C-terminal-L-glutamate + L-glutamate + ATP = [amino-group carrier protein]-C-terminal-gamma-(L-glutamyl)-L-glutamate + ADP + phosphate + H(+)
Left side:
- [amino-group carrier protein]-C-terminal-L-glutamate: GENERIC:9693; reactive part C-terminal-L-glutamyl residue (CHEBI:78525)
- L-glutamate [L-glutamate(1−)]: CHEBI:29985; formula C5H8NO4, charge -1; SMILES [NH3+][C@@H](CCC(=O)[O-])C(=O)[O-]
- ATP [ATP(4−)]: CHEBI:30616; formula C10H12N5O13P3, charge -4; SMILES Nc1ncnc2c1ncn2[C@@H]1O[C@H](COP(=O)([O-])OP(=O)([O-])OP(=O)([O-])[O-])[C@@H](O)[C@H]1O
Right side:
- [amino-group carrier protein]-C-terminal-gamma-(L-glutamyl)-L-glutamate: GENERIC:13311; reactive part C-terminal-gamma-(L-glutamyl)-L-glutamyl group (CHEBI:136714)
- ADP [ADP(3−)]: CHEBI:456216; formula C10H12N5O10P2, charge -3; SMILES Nc1ncnc2c1ncn2[C@@H]1O[C@H](COP(=O)([O-])OP(=O)([O-])[O-])[C@@H](O)[C@H]1O
- phosphate [hydrogenphosphate]: CHEBI:43474; formula HO4P, charge -2; SMILES O=P([O-])([O-])O
- H(+) [hydron]: CHEBI:15378; formula H, charge 1; SMILES [H+]
Reaction SMILES (left to right): *N[C@@H](CCC(=O)[O-])C(=O)[O-].[NH3+][C@@H](CCC(=O)[O-])C(=O)[O-].NC1=NC=NC2=C1N=CN2[C@@H]1O[C@H](COP(=O)([O-])OP(=O)([O-])OP(=O)([O-])[O-])[C@@H](O)[C@H]1O>>*N[C@@H](CCC(=O)N[C@@H](CCC(=O)[O-])C(=O)[O-])C(=O)[O-].NC1=NC=NC2=C1N=CN2[C@@H]1O[C@H](COP(=O)([O-])OP(=O)([O-])[O-])[C@@H](O)[C@H]1O.O=P([O-])([O-])O.[H+]
Status: approved, chemically balanced.
Cross-references: MetaCyc RXN-15003; KEGG R10929

Enzymes curated in Swiss-Prot (2 proteins, 2 organisms):
- Sulfolobus acidocaldarius (strain ATCC 33909 / DSM 639 / JCM 8929 / NBRC 15157 / NCIMB 11770): argX, Glutamate--LysW ligase ArgX (Q4J8E7; experimental; PMID:23434852)
- Sulfurisphaera tokodaii (strain DSM 16993 / JCM 10545 / NBRC 100140 / 7) (Sulfolobus tokodaii): argX, Glutamate--LysW ligase ArgX (Q970U6; by similarity)

Literature: PMID:12925802, PMID:23434852, PMID:27566549, PMID:19620981
